Il1f9: innate immunity interactions
Curated in InnateDB. Organism: Mus musculus.

Il1f6 physically associates with Il1rl2 (physical association). fluorescence technology, pro-B cell, peripheral blood, PMID 14734551
Il1f9 physically associates with Il1rl2 (physical association). fluorescence technology, pro-B cell, peripheral blood, PMID 14734551